Pathway figure: Survival-related genes are diversified across cancers but generally enriched in cancer hallmark pathways
Paper: Survival-related genes are diversified across cancers but generally enriched in cancer hallmark pathways. Po-Wen Wang, et al. BMC Genomics. 2021;22(Suppl 5):918. PMC9066720, F1

Caption: The workflow for data pre-processing, model fitting and functional analysis. The flowchart illustrates the working process of the present paper. RNA-Seq and clinical survival data were retrieved from Broad GDAC firehose. mRNA expression data from Illumina Hiseq were used. The RSEM-derived TPM were log2 transformed and standardized. Genes with median absolute deviation (MAD) greater than zero were fused with clinical survival data. In the model fitting section, the derived data were directly applied to the log-rank test or were examined for the proportional hazards assumption before applying the Cox model. Both models were fitted individually for each gene in each cancer type. The result tables indicate the simplified information generating from the models. Multiple testing corrections were performed before subsequently analysed by pathway enrichment and clustering. Abbreviation: RSEM, RNA-Seq by expectation maximization. RMST, restricted mean survival time. TPM, transcript per million
